Ortholog: flagellar basal-body rod protein FlgG
KEGG ortholog K02392
Symbol: flgG

Pathways
  Flagellar assembly (map02040)

Functional classification
  KEGG Orthology (KO) > Brite Hierarchies > Protein families: signaling and cellular processes > Bacterial motility proteins
  Bacterial motility proteins > Flagellar system > Flagellar assembly proteins > Rod and hook

Genes in model organisms
  Escherichia coli K-12 MG1655: flgG
  Bacillus subtilis subsp. subtilis 168: flhP
  Pseudomonas aeruginosa PAO1: flgG

Cross-references
  COG: COG1749

References
  Elhadad D et al. Flagellin Is Required for Host Cell Invasion and Normal Salmonella Pathogenicity Island 1 Expression by Salmonella enterica Serovar Paratyphi A. Infect Immun 83:3355-68 (2015) doi:10.1128/IAI.00468-15
